An enzyme class
Reactions measured:
- NADH + H+ + 6,7-Dihydrobiopterin <-> NAD+ + Tetrahydrobiopterin
- H+ + NADPH + 6,7-Dihydrobiopterin <-> NADP+ + Tetrahydrobiopterin
- NADH + H+ + 2-Amino-4-hydroxy-6,7-dimethyldihydropteridine <-> NAD+ + 2-Amino-4-hydroxy-6,7-dimethyltetrahydropteridine
- H+ + NADPH + 2-Amino-4-hydroxy-6,7-dimethyldihydropteridine <-> NADP+ + 2-Amino-4-hydroxy-6,7-dimethyltetrahydropteridine
- H+ + NADPH + Quinonoid 6,7-dimethyl dihydropteridine <-> NADP+ + 6,7-Dimethyl-tetrahydropteridine
- NADH + H+ + Quinonoid 6,7-dimethyl dihydropteridine <-> NAD+ + 6,7-Dimethyl-tetrahydropteridine
- NADH + H+ + Quinonoid 6,7-dimethyl dihydropterin <-> NAD+ + 6,7-Dimethyl tetrahydropterin
- H+ + NADPH + Quinonoid 6,7-dimethyl dihydropterin <-> NADP+ + 6,7-Dimethyl tetrahydropterin
- H+ + NADPH + Quinonoid 7,8-dihydropterin <-> NADP+ + Tetrahydropterin
- NADH + H+ + Quinonoid 7,8-dihydropterin <-> NAD+ + Tetrahydropterin

EC 1.5.1.34, 6,7-dihydropteridine reductase (SABIO-RK enzyme)
Other names: 6,7-dihydropteridine:NAD(P)H oxidoreductase; 5,6,7,8-tetrahydropteridine:NAD(P)+ oxidoreductase; DHPR; NAD(P)H:6,7-dihydropteridine oxidoreductase; NADH-dihydropteridine reductase; NADPH-dihydropteridine reductase; NADPH-specific dihydropteridine reductase; dihydropteridine (reduced nicotinamide adenine dinucleotide) reductase; dihydropteridine reductase; dihydropteridine reductase (NADH); 5,6,7,8-tetrahydropteridine:NAD(P)H+ oxidoreductase
Class: Oxidoreductases > Acting on the CH-NH group of donors > With NAD(+) or NADP(+) as acceptor